A biotransformation pathway from the EAWAG-SEDIMENT package

Transformation steps:
1. CN1C=C(C(=N1)C(F)F)C(=O)NC2=C(C=C(C=C2)F)C3=CC=C(C(=C3)Cl)Cl => Carbon Dioxide (C(=O)=O)

Pathway: Bixafen (enviPath, EAWAG-SEDIMENT).